Reaction: acetyl-CoA (MNXM1104266) + 6 malonyl-CoA (MNXM1106093) + ACP (MNXM740696) = 6 CO2 (MNXM13) + a 1-(2,4-dihydroxy-6-methylphenyl)octane-1,3,5,7-tetrone-[acp] (MNXM147664) + 7 CoA (MNXM727276) + H2O (WATER)
Not balanced or not checked.
Compounds:
- acetyl-CoA (MNXM1104266; chebi:57288), C23H34N7O17P3S, charge -4, SMILES CC(=O)SCCNC(=O)CCNC(=O)[C@H](O)C(C)(C)COP(=O)([O-])OP(=O)([O-])OC[C@H]1O[C@@H](N2C=NC3=C2N=CN=C3N)[C@H](O)[C@@H]1OP(=O)([O-])[O-]
- malonyl-CoA (MNXM1106093; chebi:57384), C24H33N7O19P3S, charge -5, SMILES CC(C)(COP(=O)([O-])OP(=O)([O-])OC[C@H]1O[C@@H](N2C=NC3=C2N=CN=C3N)[C@H](O)[C@@H]1OP(=O)([O-])[O-])[C@@H](O)C(=O)NCCC(=O)NCCSC(=O)CC(=O)[O-]
- ACP (MNXM740696; seedM:cpd11493)
- CO2 (MNXM13; chebi:16526), CO2, charge 0, SMILES O=C=O
- a 1-(2,4-dihydroxy-6-methylphenyl)octane-1,3,5,7-tetrone-[acp] (MNXM147664; metacycM:CPD-17794), C28H37N3O14PS*2, charge -1, SMILES [*]N[C@@H](COP(=O)([O-])OCC(C)(C)[C@@H](O)C(=O)NCCC(=O)NCCSC(=O)CC(=O)CC(=O)CC(=O)C1=C(C)C=C(O)C=C1O)C([*])=O
- CoA (MNXM727276; chebi:57287), C21H32N7O16P3S, charge -4, SMILES CC(C)(COP(=O)([O-])OP(=O)([O-])OC[C@H]1O[C@@H](N2C=NC3=C2N=CN=C3N)[C@H](O)[C@@H]1OP(=O)([O-])[O-])[C@@H](O)C(=O)NCCC(=O)NCCS
- H2O (WATER; mnx:WATER), H2O, charge 0, SMILES [H]O[H]

The same reaction in each source database:
- ModelSEED: Acetyl-CoA + 6 H+ + 6 Malonyl-CoA + ACP = H2O + 7 CoA + 6 CO2 + CPD-17794

Names: 2-(2,4-dihydroxy-6-methylbenzoyl)benzene-1,3,5-triol synthase

Source identifiers: ModelSEED rxn43404
MetaNetX MNXR185131
